ZNF180: pathway-derived functional interactions
Reactome functional interaction network. Organism: Homo sapiens.

ZNF180 is acted on by [expression control] ELF1.